# RERG
Organism: Homo sapiens
Identifier: Q96A58
Protein name: Ras-related and estrogen-regulated growth inhibitor

Regulation collected from pathway and interaction resources:
- AR (Androgen receptor) regulates transcription of RERG [HTRIdb; PMID 20610535]
- ESR1 (Estrogen receptor) regulates transcription of RERG [ENCODE-proximal, HTRIdb, PAZAR, ReMap, DoRothEA confidence B; PMID 18414489]
- hsa-miR-1288-3p targets the mRNA of RERG [miRTarBase; PMID 32654025]

Intercellular roles and location: intracellular